A KEGG ortholog group

[Functional classification]
KEGG Orthology (KO) > Brite Hierarchies > Protein families: genetic information processing > Ubiquitin system
Ubiquitin system > Ubiquitin ligases (E3) > Multi subunit type E3 > SCF complex > Target recognizing subunit (F-box)

This ortholog is F-box protein 16.
KEGG ortholog K10299
Symbol: FBXO16

[Genes in model organisms]
Homo sapiens (human): FBXO16
Mus musculus (house mouse): Fbxo16
Rattus norvegicus (rat): Fbxo16
Danio rerio (zebrafish): fbxo16

[References]
Khan M et al. Attenuation of Tumor Suppressive Function of FBXO16 Ubiquitin Ligase Activates Wnt Signaling In Glioblastoma. Neoplasia 21:106-116 (2019) PMID:30530053
